Possible Homo sapiens genes, matched automatically to the figure's text: APC, IL2, STAT3, MT-CO1

Caption: Immune Response to SARS-CoV2 & pharmacodynamics of rheumatology medications. This figure depicts (1) body’s immune response to SARS-CoV2 and (2) rheumatology meds (commonly prescribed) working at different levels. Cells—NK cells (null killer cells); APC, antigen presenting cell; enzyme/cytokines, COX-1, COX-2 = cyclo-oxygenase 1, 2; IL-2, 6, 12 = interleukin 2, 6, 12; IFN, interferon A&B; medications—CQ/HCQ, chloroquine/hydroxychloroquine; NSAIDS, nonsteroidal anti-inflammatory drugs; TLR/RLR, Toll-like receptor/retinoic acid inducible gene–like receptor (within macrophage); JAK/STAT pathway, Janus kinase/signal transducer and activation of transcription (depicted within T-helper cell). Immune response—Virus infection triggers innate immune response at site of infection (left side of figure); whereas the adaptive immune response (right side of dendrites/macrophage) occurs at lymphatic system. Each figure depicts various cells and its secretion. SARS-CoV2 infection triggers both innate and adaptive immunity. With innate immune response, the tissue injury/host infected cell is recognized by neutrophils, NK (null killer cells), macrophages, dendritic cells. Innate immunity focus on preventing instant spread of infection by recruiting more neutrophils, macrophages and NK cells. Dendritic and macrophage cell conveys message to antigen presenting cells, which in turn recruits pluripotent T cell. This pluripotent T cell secretes IL-12 (interleukin-12) and in turn gets differentiated into T-helper (CD4), cytotoxic T cell (CD8) and B cell. T-helper secrets IL-2 (interleukin-2) and IFN (interferon), whereas cytotoxic secrete IFN A, B (interferon A, B) and IL-12 (interleukin-12). Pharmacodynamics—red color–dotted lines indicate inhibition action of medications at specific site in a cell. Corticosteroids—inhibits phospholipase and thereby inhibiting leukotrienes, cycle-oxygenase production leading to less inflammation. NSAIDS—inhibits COX-2/ specific ones COX-1. CQ/HCQ (chloroquine/hydroxychloroquine)—inhibits Toll receptor/RLR receptors at intracellular level within macrophage, leading to decreased IFN production. Baricitinib—inhibits JAK/STAT pathway within T-helper cells, leading to further deactivation of adaptive immunity. Toclizumab—inhibits Interleukin-6 production by dendritic cells further delaying recruitment and inflammation
Paper: Managing rheumatic diseases during COVID-19. Amit P. Ladani, et al. Clin Rheumatol. 2020 Sep 8 :1-10. PMC7476772, F2
Pathway figure: Immune Response to SARS-CoV2 & pharmacodynamics of rheumatology medications
